Regulon: NrdR regulon
Species: Vibrio parahaemolyticus RIMD 2210633
Database: RegPrecise 3
Biological process: Deoxyribonucleotide biosynthesis
Effector: Deoxyribonucleotides
Regulator family: NrdR
Regulator locus tag: VP0678
Regulog: NrdR - Vibrionales
Regulator type: Transcription factor
Regulation mode: repressor
Size: 5 genes in 2 operons
Method: comparative genomics reconstruction; positions are relative to the first gene's start codon

Regulated operons:
Operon nrdD-nrdG
  Sites: CCACAATATATTGTGT at -91 (score 5.6); TAACCCCATATAGTGT at -60 (score 4.6)
  nrdD (VPA0941): Ribonucleotide reductase of class III (anaerobic), large subunit (EC 1.17.4.2)
  nrdG (VPA0940): Ribonucleotide reductase of class III (anaerobic), activating protein (EC 1.97.1.4)
Operon nrdA-nrdB-yfaE
  Sites: CCCCTATATGTTGTGT at -133 (score 5.6); CTACAATATATAGATA at -112 (score 4.2)
  nrdA (VP1934): Ribonucleotide reductase of class Ia (aerobic), alpha subunit (EC 1.17.4.1)
  nrdB (VP1935): Ribonucleotide reductase of class Ia (aerobic), beta subunit (EC 1.17.4.1)
  yfaE (VP1936): Ferredoxin
